Caption: Model of the regulatory network controlling biofilm formation in E. coli. Curli production at low osmolarity results from transcriptional activation of the csgD promoter by OmpR and OmpR234, OmpR234 appearing to be a much more efficient activator than OmpR. In response to Cpx pathway activation via either RpoS, high osmolarity, curlin accumulation, or a combination of these factors, transcription of the two csg operons is repressed. The different controls are indicated by arrows for positive controls or by a line with a bar for negative controls.
Paper: Complex Regulatory Network Controls Initial Adhesion and Biofilm Formation in Escherichia coli via Regulation of the csgD Gene. Claire Prigent-Combaret, et al. J Bacteriol. 2001 Dec;183(24):7213-7223. PMC95571, F9
Pathway figure: Model of the regulatory network controlling biofilm formation in E
